MNXR157288: FAD 13

Reaction: Butanoyl-CoA + FAD + CoA + NAD(+) + 3 H2O = NADH + 2 acetyl-CoA + FADH2
Not balanced or not checked.
Compounds:
- Butanoyl-CoA (MNXM1092625; biggM:butcoa)
- FAD (MNXM1364149; chebi:57692), C27H33N9O15P2, charge 0, SMILES CC1=CC2=C(C=C1C)N(C[C@H](O)[C@H](O)[C@H](O)COP(=O)(O)OP(=O)(O)OC[C@H]1O[C@@H](N3C=NC4=C3N=CN=C4N)[C@H](O)[C@@H]1O)C1=NC(=O)NC(=O)C1=N2
- CoA (MNXM727276; chebi:57287), C21H32N7O16P3S, charge -4, SMILES CC(C)(COP(=O)([O-])OP(=O)([O-])OC[C@H]1O[C@@H](N2C=NC3=C2N=CN=C3N)[C@H](O)[C@@H]1OP(=O)([O-])[O-])[C@@H](O)C(=O)NCCC(=O)NCCS
- NAD(+) (MNXM8; chebi:57540), C21H26N7O14P2, charge -1, SMILES NC(=O)C1=CC=C[N+]([C@@H]2O[C@H](COP(=O)([O-])OP(=O)([O-])OC[C@H]3O[C@@H](N4C=NC5=C4N=CN=C5N)[C@H](O)[C@@H]3O)[C@@H](O)[C@H]2O)=C1
- H2O (WATER; mnx:WATER), H2O, charge 0, SMILES [H]O[H]
- NADH (MNXM10; chebi:57945), C21H27N7O14P2, charge -2, SMILES NC(=O)C1=CN([C@@H]2O[C@H](COP(=O)([O-])OP(=O)([O-])OC[C@H]3O[C@@H](N4C=NC5=C4N=CN=C5N)[C@H](O)[C@@H]3O)[C@@H](O)[C@H]2O)C=CC1
- acetyl-CoA (MNXM1104266; chebi:57288), C23H34N7O17P3S, charge -4, SMILES CC(=O)SCCNC(=O)CCNC(=O)[C@H](O)C(C)(C)COP(=O)([O-])OP(=O)([O-])OC[C@H]1O[C@@H](N2C=NC3=C2N=CN=C3N)[C@H](O)[C@@H]1OP(=O)([O-])[O-]
- FADH2 (MNXM1105762; chebi:58307), C27H33N9O15P2, charge -2, SMILES CC1=CC2=C(C=C1C)N(C[C@H](O)[C@H](O)[C@H](O)COP(=O)([O-])OP(=O)([O-])OC[C@H]1O[C@@H](N3C=NC4=C3N=CN=C4N)[C@H](O)[C@@H]1O)C1=C(N2)C(=O)NC(=O)N1

The same reaction in each source database:
- BiGG FAD_13 (FAD 13): 2 Acetyl-CoA + Flavin adenine dinucleotide reduced + 3 H+ + Nicotinamide adenine dinucleotide - reduced = Coenzyme A + Flavin adenine dinucleotide oxidized + 3 H2O H2O + Nicotinamide adenine dinucleotide + Butanoyl-CoA
